Organism: Drosophila melanogaster
Source: DroID transcription factor to gene interactions

Targets from REDfly-18-JAN-11 (1):
Crys

Transcription factor: sv (shaven)
